A drug

## Properties
  Formula: C6396H9868N1680O2010S46
  Exact mass: 143842.8754
  Mol weight: 143931.91
  Type: Peptide Monoclonal antibody
  Sequence: (Heavy chain) XVQLQESGPG LVKPSETLSL TCTVSGFSLL SYGVHWVRQP PGKGLEWLGV IWTGGTTNYN SALMSRFTIS KDDSKNTVYL KMNSLKTEDT AIYYCARYYY GMDYWGQGTL VTVSSASTKG PSVFPLAPCS RSTSESTAAL GCLVKDYFPE PVTVSWNSGA LTSGVHTFPA VLQSSGLYSL SSVVTVPSSS LGTKTYTCNV DHKPSNTKVD KRVESKYGPP CPPCPAPEFL GGPSVFLFPP KPKDTLMISR TPEVTCVVVD VSQEDPEVQF NWYVDGVEVH NAKTKPREEQ FNSTYRVVSV LTVLHQDWLN GKEYKCKVSN KGLPSSIEKT ISKAKGQPRE PQVYTLPPSQ EEMTKNQVSL TCLVKGFYPS DIAVEWESNG QPENNYKTTP PVLDSDGSFF LYSRLTVDKS RWQEGNVFSC SVMHEALHNH YTQKSLSLSL G (Light chain) DIQMTQSPSS LSASVGDRVT ITCKASQDVR NTVAWYQQKP GKAPKLLIYS SSYRNTGVPD RFSGSGSGTD FTLTISSLQA EDVAVYYCQQ HYITPYTFGG GTKVEIKRTV AAPSVFIFPP SDEQLKSGTA SVVCLLNNFY PREAKVQWKV DNALQSGNSQ ESVTEQDSKD STYSLSSTLT LSKADYEKHK VYACEVTHQG LSSPVTKSFN RGEC (Disulfide bridge: H22-H95, H129-L214, H142-H198, H221-H'221, H224-H'224, H256-H316, H362-H420, H'22-H'95, H'129-L'214, H'142-H'198, H'256-H'316, H'362-H'420, L23-L88, L134-L194, L'23-L'88, L'134-L'194)

## Efficacy
  Anti-inflammatory, Antineoplastic, Anti-matrix metalloproteinase 9 antibody

## Targets
  MMP9

## Pathways of the targets
  Endocrine resistance (hsa01522)

This drug is Andecaliximab (USAN/INN).
KEGG drug D11262

## Classification
  Target-based classification of drugs > Peptidases and inhibitors > Metallo peptidases > Family M10 > MMP9

## Comment
  Treatment of cancer and inflammatory diseases

## Cross-references
  CAS: 1518996-49-0
  PubChem: 384585240
